Organism: Homo sapiens
Source: UniProt keyword, keyword

Members (17):
FXN, HEPH, HFE, LCN2, LTF, MELTF, SCARA5, SLC11A1, SLC11A2, SLC22A17, SLC25A28, SLC25A37, SLC40A1, STEAP2, STEAP3, STEAP4, TF

Category: Iron transport